intracellular multiplication protein IcmP
KEGG ortholog K12218
Symbol: icmP, trbA
